Pathway: 5-methoxycarbonylmethyl-2-thiouridine-tRNA biosynthesis
Organism: Zea mays (Maize)

Class: tRNA modification

Member: Adenylyltransferase and sulfurtransferase MOCS3-1, gene MOCS3-1, UniProt B6TNK6, EC 2.7.7.80, 2.8.1.11
  [molybdopterin-synthase sulfur-carrier protein]-C-terminal Gly-Gly + ATP + H(+) = [molybdopterin-synthase sulfur-carrier protein]-C-terminal Gly-Gly-AMP + diphosphate [RHEA:43616]
  [molybdopterin-synthase sulfur-carrier protein]-C-terminal Gly-Gly-AMP + S-sulfanyl-L-cysteinyl-[cysteine desulfurase] + AH2 = [molybdopterin-synthase sulfur-carrier protein]-C-terminal-Gly-aminoethanethioate + L-cysteinyl-[cysteine desulfurase] + A + AMP + 2 H(+) [RHEA:48612]
  Cofactors: Zn(2+)
  Location: Cytoplasm
  Evidence for the pathway: by sequence model
Member: Adenylyltransferase and sulfurtransferase MOCS3-2, gene MOCS3-2, UniProt B4FAT0, EC 2.7.7.80, 2.8.1.11
  [molybdopterin-synthase sulfur-carrier protein]-C-terminal Gly-Gly + ATP + H(+) = [molybdopterin-synthase sulfur-carrier protein]-C-terminal Gly-Gly-AMP + diphosphate [RHEA:43616]
  [molybdopterin-synthase sulfur-carrier protein]-C-terminal Gly-Gly-AMP + S-sulfanyl-L-cysteinyl-[cysteine desulfurase] + AH2 = [molybdopterin-synthase sulfur-carrier protein]-C-terminal-Gly-aminoethanethioate + L-cysteinyl-[cysteine desulfurase] + A + AMP + 2 H(+) [RHEA:48612]
  Cofactors: Zn(2+)
  Location: Cytoplasm
  Function: Plays a central role in 2-thiolation of mcm(5)S(2)U at tRNA wobble positions of cytosolic tRNA(Lys), tRNA(Glu) and tRNA(Gln). Also essential during biosynthesis of the molybdenum cofactor. Acts by mediating the C-terminal thiocarboxylation of sulfur carriers URM1 and MOCS2A. Its N-terminus first activates URM1 and MOCS2A as acyl-adenylates (-COAMP), then the persulfide sulfur on the catalytic cysteine is transferred to URM1 and MOCS2A to form thiocarboxylation (-COSH) of their C-terminus. The reaction probably involves hydrogen sulfide that is generated from the persulfide intermediate and that acts as a nucleophile towards URM1 and MOCS2A. Subsequently, a transient disulfide bond is formed. Does not use thiosulfate as sulfur donor; NFS1 probably acting as a sulfur donor for thiocarboxylation reactions.
  Evidence for the pathway: by sequence model
Member: Ubiquitin-related modifier 1 homolog, gene URM1, UniProt B6SXH2
  Location: Cytoplasm
  Function: Acts as a sulfur carrier required for 2-thiolation of mcm(5)S(2)U at tRNA wobble positions of cytosolic tRNA(Lys), tRNA(Glu) and tRNA(Gln). Serves as sulfur donor in tRNA 2-thiolation reaction by being thiocarboxylated (-COSH) at its C-terminus by MOCS3. The sulfur is then transferred to tRNA to form 2-thiolation of mcm(5)S(2)U. Also acts as a ubiquitin-like protein (UBL) that is covalently conjugated via an isopeptide bond to lysine residues of target proteins. The thiocarboxylated form serves as substrate for conjugation and oxidative stress specifically induces the formation of UBL-protein conjugates.
  Evidence for the pathway: by sequence model
